GSK3-beta
Mus musculus, iPTMnet

Note: the organism is that of the substrates

Substrates (phosphorylation sites) (19):
- Ctnnb1 (catenin beta 1): S33 (UniProt); S37 (UniProt); PMID 20307497
- Clock (clock circadian regulator): S427 (UniProt); PMID 19414601
- Cry2 (cryptochrome circadian regulator 2): S553 (UniProt); PMID 11875063
- Dzip1 (DAZ interacting protein 1): S520 (UniProt); PMID 25860027
- Axin1 (axin 1): S485 (UniProt); T480 (UniProt); PMID 10581160
- Fbxl2 (F-box and leucine-rich repeat protein 2): T404 (UniProt); PMID 23542741
- Naca (nascent polypeptide-associated complex alpha polypeptide): T2131 (UniProt); PMID 21183079; T159 (UniProt); PMID 15005626
- Dpysl2 (dihydropyrimidinase-like 2): T514 (UniProt); PMID 19131326
- Igf1r (insulin-like growth factor I receptor): S1280 (UniProt); PMID 22685298
- Ogt (O-linked N-acetylglucosamine (GlcNAc) transferase (UDP-N-acetylglucosamine:polypeptide-N-acetylglucosaminyl transferase)): S3 (UniProt); S4 (UniProt); PMID 23395175
- Prkce (protein kinase C, epsilon): S346 (UniProt); PMID 18604201
- Sik1 (salt inducible kinase 1): T182 (UniProt); PMID 16817901
- Cebpb (CCAAT/enhancer binding protein beta): S184 (UniProt); T179 (UniProt); PMID 15985551
- Il1rl1 (interleukin 1 receptor-like 1): S442 (UniProt); PMID 22660580
- Bmal1 (basic helix-loop-helix ARNT like 1): S17 (UniProt); T21 (UniProt); PMID 20049328
- Il22ra1 (interleukin 22 receptor, alpha 1): S410 (UniProt); S414 (UniProt); PMID 24742671
- Myocd (myocardin): S454 (UniProt); S458 (UniProt); S462 (UniProt); S466 (UniProt); S624 (UniProt); S628 (UniProt); S632 (UniProt); S636 (UniProt); PMID 16141410
- Pten (phosphatase and tensin homolog): T366 (UniProt); PMID 20940307
- Mcl1 (myeloid cell leukemia sequence 1): S140 (UniProt); PMID 16543145
